MNXR170951: reaction in the MetaNetX namespace

Reaction: reduced [NADPH--hemoprotein reductase] (MNXM1090405) + (S)-pinocembrin (MNXM174222) + O2 (MNXM735438) = oxidized [NADPH--hemoprotein reductase] (MNXM1090406) + (2S)-2-hydroxypinocembrin (MNXM481866) + H2O (WATER)
Not balanced or not checked.

The same reaction in each source database:
- Rhea 57592: (S)-pinocembrin + reduced [NADPH--hemoprotein reductase] + O2 = (2S)-2-hydroxypinocembrin + oxidized [NADPH--hemoprotein reductase] + H2O + H(+)
